# (D/LGalA)3 (D/LRha)3
KEGG glycan G06816

Properties:
- Mass: 984.8
- Composition: (D/LGalA)3 (D/LRha)3

Cross-references:
- CCSD
- GlyTouCan: G09329WK
- JCGGDB: JCGG-STR027826
